Orc4 (MGI:MGI:1347043)
GO-CAM causal activity model. Organism: Mus musculus.

Annotated activities:
- Orc4 acts occurs in cytoplasm; part of protein polymerization (part of polar body extrusion after meiotic divisions) [PMID 28230328, PMID 34977916]
- Orc4 acts causally upstream of or within DNA replication [PMID 10460412, PMID 34977916]